Text mining of the figure suggests these Homo sapiens genes: TGFA, IFNG, EGFR, RHO, STAT3

Caption: PP-associated modulation of inflammatory chemokine production and repair-related processes in keratinocytes through EGFR system. (A) Cytoplasmic EGFR-regulated pathways. Pathway 1 connected with direct activation of EGFR by ligands (e.g., EGF and TGF-α), exogenous or formed from proligands by matrix metalloproteinase (MMPs) cleavage is inhibited by distinct PPs (red asterisks) at the levels of EGFR and ERK phosphorylation, which may result in the enhancement of EGFR-regulated inflammatory responses (green asterisks). Normally, reactive oxygen species (ROS)-mediated inhibition of RT-PTP maintains EGFR in an activated state. ROS-scavenging PPs could shift the balance of EGFR phosphorylation-de-phosphorylation in favor of the former, thus, limiting P-EGFR formation (red asterisk). Cytoplasmic TGF-α-activated STAT3 pathway is insensitive to PPs. Cytoplasmic EGFR-regulated p38-connected pathway could be either activated or inhibited by PPs (red and green asterisks). Pathway 2 connected with membrane receptors (R) for proinflammatory cytokines TNF-α and IFN-γ converges with Pathway 1 at the levels of EGFR proligand cleavage by MMPs. Stimulation of R by the combination of TNF-α/IFN-γ activates NFκB, which target genes coding proinflammatory cytokines and enzymes. PPs may inhibit either NFκB or AP-1 or both transcription factors (red asterisks). Since maximal activation of several chemokine genes needs cooperation of both transcription factors, PPs inhibiting NFκB and AP-1 may be considered as efficient anti-inflammatory agents. (B) Nuclear pathway depends on direct translocation of stimulated (by ligands or in a nonligand fashion) and phosphorylated EGFR from cellular membrane into nucleus, where it connects with DNA-binding transcription factors, thus inducing gene transcription followed by adaptive response of keratinocytes. As a result, cells escape apoptosis and their proliferation, migration, and adhesion increase. Growth factors produced by keratinocytes promote angiogenesis. PPs-enhancers of P-EGFR accumulation in the nucleus may promote all these processes, thus, facilitating wound healing. Red and green asterisks correspond to PPs-associated inhibition or promotion of inflammatory response, respectively. PI3K, phosphoinositol-3-kinase; RT-PTP, receptor-type protein tyrosine phosphatase.
Paper: Plant Polyphenols Regulate Chemokine Expression and Tissue Repair in Human Keratinocytes Through Interaction with Cytoplasmic and Nuclear Components of Epidermal Growth Factor Receptor System. Saveria Pastore, et al. Antioxid Redox Signal. 2012 Feb 15;16(4):314-328. PMC3246422, F10
Pathway figure: PP-associated modulation of inflammatory chemokine production and repair-related processes in keratinocytes through EGFR system
